RDH11 (Homo sapiens): relations recorded in Recon X
These relations were computed from reaction records, so a cited paper may support only one of the underlying steps.

RDH11 catalyses a step that follows the step catalysed by BCO1 [PMID 1503811, 9705317, 10799297, 11245473, 11401432, 12036956 and 10 more]; PNPLA4 [PMID 1503811, 12226107, 12372410, 12407145, 15258582, 15322982 and 1 more].
RDH11 catalyses a step that precedes the step catalysed by LRAT [PMID 1503811, 12226107, 12372410, 12407145, 14596594, 15258582 and 2 more].
RDH11 controls consumption of 11-cis-retinal [PMID 1503811, 12226107, 12372410, 15258582, 15322982]; 11-cis-retinol [PMID 1503811, 10369264, 12036956, 12226107, 12372410, 12407145 and 3 more]; all-trans-retinol [PMID 1503811, 12226107, 12372410, 12435598, 15258582, 15322982]; retinal [PMID 1503811, 12226107, 12372410, 12407145, 12435598, 15258582 and 1 more]; retinol [PMID 1503811, 12226107, 12372410, 12407145, 15258582, 15322982].
RDH11 controls production of 11-cis-retinal [PMID 1503811, 10369264, 12036956, 12226107, 12372410, 12407145 and 3 more]; 11-cis-retinol [PMID 1503811, 12226107, 12372410, 15258582, 15322982]; all-trans-retinol [PMID 1503811, 9705317, 11245473, 12036956, 12226107, 12372410 and 9 more]; retinal [PMID 1503811, 12226107, 12372410, 12407145, 12435598, 15258582 and 1 more]; retinol [PMID 1503811, 12226107, 12372410, 12407145, 15258582, 15322982].